Automatic matches of the figure's words to Homo sapiens gene names (unchecked): XK, WAS, SHE, BOK, ENG, ALB, CAT

Caption: KEGG pathway of carbohydrate synthesis and secondary metabolites.
Paper: Functional Annotation of Lactiplantibacillus plantarum 13-3 as a Potential Starter Probiotic Involved in the Food Safety of Fermented Products. Tariq Aziz, et al. Molecules. 2022 Sep;27(17):5399. PMC9458025, F3
Pathway figure: Functional Annotation of Lactiplantibacillus plantarum 13-3 as a Potential Starter Probiotic Involved in the Food Safety of Fermented Products
